Curated chemical-gene interactions, Comparative Toxicogenomics Database
Organism: Homo sapiens

The compound results in increased lipidation of protein:
- MAP1LC3B (PMID 33124469)

The compound results in increased expression of protein:
- SQSTM1 (PMID 33124469)

Interactions in context:
- the compound inhibits the reaction [CAPN1 protein results in increased degradation of and results in decreased expression of SMN2 protein alternative form] (PMID 30910806)
- the compound inhibits the reaction [CAPN7 protein results in increased degradation of and results in decreased expression of SMN2 protein alternative form] (PMID 30910806)
- [the compound co-treated with pepstatin] inhibits the reaction [[vistusertib co-treated with Chloroquine] results in increased activity of CASP3 protein] (PMID 26853465)
- the compound inhibits the reaction [syringic acid analog results in increased secretion of CASP9 protein] (PMID 34523043)
- [the compound co-treated with pepstatin] results in decreased expression of CTSB protein (PMID 32186374)
- the compound inhibits the reaction [CTSB protein results in increased degradation of and results in decreased expression of SMN2 protein alternative form] (PMID 30910806)
- [the compound co-treated with pepstatin] results in decreased expression of CTSD protein (PMID 32186374)
- the compound inhibits the reaction [CTSL protein results in increased degradation of and results in decreased expression of SMN2 protein alternative form] (PMID 30910806)
- the compound inhibits the reaction [[quizartinib co-treated with spautin-1] results in increased degradation of DDX3X protein] (PMID 30821613)
- the compound inhibits the reaction [[quizartinib co-treated with spautin-1] results in increased degradation of EIF4A1 protein] (PMID 30821613)
- the compound inhibits the reaction [[quizartinib co-treated with spautin-1] results in increased degradation of EIF4H protein] (PMID 30821613)
- the compound inhibits the reaction [syringic acid analog results in increased secretion of GAPDH protein] (PMID 34523043)
- [the compound co-treated with pepstatin] results in increased expression of LAMP2 protein (PMID 32186374)
- [the compound co-treated with pepstatin] inhibits the reaction [Biological Factors deficiency results in increased degradation of MAP1LC3B protein modified form] (PMID 27635674)
- [the compound co-treated with pepstatin] inhibits the reaction [Biological Factors deficiency results in increased lipidation of MAP1LC3B protein] (PMID 27635674)
- [the compound co-treated with pepstatin] inhibits the reaction [Dronabinol results in increased degradation of MAP1LC3B protein modified form] (PMID 27635674)
- [the compound co-treated with pepstatin] inhibits the reaction [Dronabinol results in increased lipidation of MAP1LC3B protein] (PMID 27635674)
- [the compound co-treated with pepstatin] promotes the reaction [ABTL0812 results in increased expression of and results in increased lipidation of MAP1LC3B protein] (PMID 32397857)
- [the compound co-treated with pepstatin] promotes the reaction [Brefeldin A results in increased expression of and results in increased lipidation of MAP1LC3B protein] (PMID 32397857)
- [the compound co-treated with pepstatin] promotes the reaction [N-((1R,2S)-2-hydroxy-1-hydroxymethyl-2-(2-tridecyl-1-cyclopropenyl)ethyl)octanamide results in increased expression of and results in increased lipidation of MAP1LC3B protein] (PMID 32397857)
- [the compound co-treated with pepstatin] results in decreased degradation of MAP1LC3B protein modified form (PMID 27635674)
- the compound promotes the reaction [indatraline results in increased lipidation of MAP1LC3B protein] (PMID 33124469)
- [the compound co-treated with pepstatin] results in increased expression of SQSTM1 protein (PMID 32186374)
- the compound promotes the reaction [indatraline results in increased expression of SQSTM1 protein] (PMID 33124469)
- the compound promotes the reaction [Sertraline results in increased expression of SQSTM1 protein] (PMID 33124469)

Effects on cell and tissue processes:
- the compound inhibits the reaction [Chloroquine promotes the reaction [dactolisib results in increased apoptotic process]], in Brain, Cell Line, Tumor (PMID 23151917)
- the compound inhibits the reaction [Chloroquine results in increased apoptotic process], in Brain, Cell Line, Tumor (PMID 23151917)
- the compound inhibits the reaction [dactolisib promotes the reaction [Chloroquine results in increased apoptotic process]], in Brain, Cell Line, Tumor (PMID 23151917)
- [the compound co-treated with pepstatin] results in increased autophagosome assembly, in Neurons, Cell Line, Tumor (PMID 32186374)
- [the compound co-treated with pepstatin] results in decreased cellular metabolic process, in Neurons, Cell Line, Tumor (PMID 32186374)
- [the compound co-treated with pepstatin] inhibits the reaction [Dronabinol results in increased negative regulation of cell population proliferation], in Astrocytes, Cell Line, Tumor (PMID 27635674)
- the compound inhibits the reaction [syringic acid analog results in increased negative regulation of mitotic cell cycle], in MCF-7 Cells (PMID 34523043)
- the compound inhibits the reaction [3-methyladenine inhibits the reaction [Nicotine results in increased positive regulation of apoptotic DNA fragmentation]], in Lung, Macrophages, Alveolar (PMID 33010382)
- [the compound co-treated with pepstatin] inhibits the reaction [Biological Factors deficiency results in increased positive regulation of autophagy], in Astrocytes, Cell Line, Tumor (PMID 27635674)
- [the compound co-treated with pepstatin] inhibits the reaction [Dronabinol results in increased positive regulation of autophagy], in Astrocytes, Cell Line, Tumor (PMID 27635674)
- the compound inhibits the reaction [syringic acid analog results in increased positive regulation of cytolysis], in MCF-7 Cells (PMID 34523043)
- [camostat co-treated with the compound] results in decreased viral entry into host cell, in Bronchi, Epithelial Cells, Cell Line (PMID 22496216)

Compound: aloxistatin (MeSH C108192)
